Tricarboxylic acid (TCA) cycle, disrupted leads to Mitochondrial ATP production, decreased
Key event relationship 3573, AOP-Wiki
Upstream event: Tricarboxylic acid (TCA) cycle, disrupted
Downstream event: Mitochondrial ATP production, decreased

Part of:
- Increase of intracellular copper leading to cuproptosis via interference with energy metabolism (AOP 590)